BMP7 signaling leading to osteoblast differentiation (Human)
GO-CAM causal activity model. Organism: Homo sapiens.
Gene products: ACVR1, ACVR2A, BMP7, SMAD1, SMAD5, SMAD9

Activities:
1. growth factor activity, enabled by BMP7 [direct assay: PMID 31208997]
   input: ACVR2A [PMID 12667445]
   occurs in: extracellular region [PMID 17977014]
   part of: BMP signaling pathway (part of osteoblast differentiation) [PMID 18436533]
   directly positively regulates (+) step 2 (ACVR2A activin receptor activity, type II) [direct assay: PMID 31208997]
2. activin receptor activity, type II, enabled by ACVR2A [direct assay: PMID 25368322]
   occurs in: plasma membrane [GO_REF:0000033]
   part of: BMP signaling pathway (part of osteoblast differentiation) [PMID 18436533]
   directly positively regulates (+) step 3 (ACVR1 activin receptor activity, type I) [direct assay: PMID 25368322]
3. activin receptor activity, type I, enabled by ACVR1 [direct assay: PMID 8242742]
   input: SMAD1 [GO_REF:0000024]; SMAD5 [GO_REF:0000024]; SMAD9 [GO_REF:0000024]
   occurs in: plasma membrane [PMID 8242742]
   part of: BMP signaling pathway (part of osteoblast differentiation) [PMID 18436533]
   directly positively regulates (+) step 6 (SMAD5 DNA-binding transcription factor activity, RNA polymerase II-specific) [direct assay: PMID 8242742]; step 5 (SMAD1 DNA-binding transcription activator activity, RNA polymerase II-specific) [direct assay: PMID 8242742]; step 4 (SMAD9 DNA-binding transcription factor activity, RNA polymerase II-specific) [direct assay: PMID 8242742]
4. DNA-binding transcription factor activity, RNA polymerase II-specific, enabled by SMAD9 [biological aspect of ancestor: GO_REF:0000033]
   occurs in: nucleus [PMID 19018011]
   part of: BMP signaling pathway (part of osteoblast differentiation) [PMID 31800957]
5. DNA-binding transcription activator activity, RNA polymerase II-specific, enabled by SMAD1 [direct assay: PMID 12270938]
   occurs in: nucleus [PMID 8653785]
   part of: BMP signaling pathway (part of osteoblast differentiation) [GO_REF:0000024]
6. DNA-binding transcription factor activity, RNA polymerase II-specific, enabled by SMAD5 [biological aspect of ancestor: GO_REF:0000033]
   occurs in: chromatin [PMID 9759503]
   part of: BMP signaling pathway (part of osteoblast differentiation) [GO_REF:0000024]